A drug

Properties
- Formula: C22H22O8
- Exact mass: 414.1315
- Mol weight: 414.40
- Source: Podophyllum peltatum, Sinopodophyllum hexandrum

Efficacy
- Antineoplastic, Antiviral, Tubulin polymerization inhibitor

Diseases
- Genital warts, Condyloma acuminatum

This drug is Podofilox (USAN).
KEGG drug D05529
Also called: Podophyllotoxin (BAN); Condylox (TN)

Classification
- Anatomical Therapeutic Chemical (ATC) classification > D DERMATOLOGICALS > D06 ANTIBIOTICS AND CHEMOTHERAPEUTICS FOR DERMATOLOGICAL USE > D06B CHEMOTHERAPEUTICS FOR TOPICAL USE > D06BB Antivirals > D06BB04 Podophyllotoxin
- USP drug classification > Dermatological Agents > Dermatological Agents, Other > Warts and Actinic Keratosis Agents > Podofilox
- Antimicrobials > Antivirals > Others > Natural product
- Antimicrobials abbreviations > Antivirals > Others > Natural product

Comment
- Same as: C10874
- ATC code: D06BB04
- Product: D05529<US>

Cross-references
- CAS: 518-28-5
- PubChem: 47207195
- ChEBI: 50305
- PDB-CCD: POD[PDBj]
- LigandBox: D05529
- J-GLOBAL: J6.582J
